Target: CD19
Organism: Homo sapiens
Identifier: P15391
Protein name: B-lymphocyte antigen CD19

Regulation collected from pathway and interaction resources:
1. LYN (Tyrosine-protein kinase Lyn) activates CD19 [BEL-Large-Corpus, Cui2007, HPRD, HPRD-phos, KEGG, NetPath, PhosphoNetworks, PhosphoPoint, PhosphoSite, SIGNOR, SPIKE, Wang, iPTMnet, phosphoELM; PMID 10933394, 16497976, 7568175, 7589101, 10201980, 10706702, 9190913, 11809733, 15212693, 25673924, 15187135]
2. BTK (Tyrosine-protein kinase BTK) acts on CD19 [HPRD, HPRD-phos, NetPath, PhosphoPoint, PhosphoSite, SPIKE, Wang, iPTMnet, phosphoELM; PMID 10933394, 16497976, 10201980, 9190913, 12023340]
3. CR2 (Complement receptor type 2) activates CD19 [HPRD, NetPath, SIGNOR, SPIKE, Wang; PMID 1702139, 14688345, 9597125, 31732528]
4. MAPK1 (Mitogen-activated protein kinase 1) acts on CD19 [HPRD, HPRD-phos, PhosphoPoint, PhosphoSite, iPTMnet, phosphoELM; PMID 10706702, 16497976, 10933394]
5. ABL1 (Tyrosine-protein kinase ABL1) activates CD19 [HPRD, HPRD-phos, PhosphoPoint, PhosphoSite, SIGNOR, SPIKE, iPTMnet; PMID 11120811, 20841568]
6. FYN (Tyrosine-protein kinase Fyn) acts on CD19 [HPRD, PhosphoPoint, SPIKE; PMID 7589101, 16713569]
7. ATM (Serine-protein kinase ATM) acts on CD19 [SPIKE; PMID 17525332]
8. C3 (Complement C3) acts on CD19 [CellTalkDB, Cellinker, Fantom5, Ramilowski2015, STRING, connectomeDB2020, iTALK; PMID 15454921]
9. HLA-DRA (HLA class II histocompatibility antigen, DR alpha chain) acts on CD19 [Cellinker; PMID 8119731]
10. HLA-DRB1 (HLA class II histocompatibility antigen, DRB1 beta chain) acts on CD19 [Cellinker; PMID 8119731]
11. PAX5 (Paired box protein Pax-5) activates CD19 [SPIKE, Wang; PMID 15676205]
12. SYK (Tyrosine-protein kinase SYK) activates CD19 [HPRD, KEGG, Li2012, PhosphoPoint, Wang; PMID 9120258]
13. VAV2 (Guanine nucleotide exchange factor VAV2) activates CD19 [HPRD, Wang; PMID 11080163]
14. PAX5 (Paired box protein Pax-5) induces transcription of CD19 [ARACNe-GTEx, ENCODE-distal, ENCODE-proximal, ExTRI, JASPAR, NTNU.Curated, Pavlidis2021, TRRUST, DoRothEA confidence A; PMID 10666449, 11359826, 12907641, 1375324, 15163413, 17513763, 18617575, 20208555, 7532151, 7541987, 8639790, 9722295]
15. APEX1 (DNA repair nuclease/redox regulator APEX1) induces transcription of CD19 [ExTRI, TRRUST; PMID 10666449]
16. E2F4 (Transcription factor E2F4) regulates transcription of CD19 [HTRIdb; PMID 17531812]
17. EGR1 (Early growth response protein 1) induces transcription of CD19 [DoRothEA-A, ExTRI, HTRI, HTRIdb, JASPAR, PAZAR, RegNetwork, TFactS, TRED, TRRD, DoRothEA confidence A; PMID 9233624]
18. SP1 (Transcription factor Sp1) induces transcription of CD19 [DoRothEA-A, ENCODE-distal, HTRI, HTRIdb, RegNetwork, TRED, DoRothEA confidence A; PMID 9233624]
19. Phosphorylation at Tyr348 by MAPK1 [HPRD, KEA, PhosphoSite, phosphoELM; PMID 10706702, 16497976]
20. Phosphorylation at Tyr378 by MAPK1 [HPRD, KEA, PhosphoSite, phosphoELM; PMID 10706702]
21. Phosphorylation at Tyr409 by LYN [HPRD, KEA, PhosphoNetworks, PhosphoSite, phosphoELM; PMID 10706702, 10933394]; MAPK1 [HPRD, KEA, PhosphoSite, phosphoELM; PMID 10706702, 10933394]
22. Phosphorylation at Tyr439 by MAPK1 [HPRD, KEA, PhosphoSite, phosphoELM; PMID 10706702]
23. Phosphorylation at Tyr500 by LYN [BEL-Large-Corpus, HPRD, KEA, PhosphoNetworks, PhosphoSite, SIGNOR, phosphoELM; PMID 10933394, 10201980, 9190913, 15212693]; BTK [HPRD, KEA; PMID 10201980, 10933394, 9190913]
24. Phosphorylation at Tyr508 by ABL1 [HPRD, KEA, PhosphoSite, SIGNOR; PMID 11120811]
25. Phosphorylation at Tyr509 by ABL1 [HPRD, PhosphoSite]
26. Phosphorylation at Tyr531 by LYN [BEL-Large-Corpus, HPRD, KEA, PhosphoNetworks, PhosphoSite, SIGNOR, phosphoELM; PMID 10933394, 16497976, 10201980, 9190913, 15212693]; BTK [HPRD, KEA; PMID 10933394, 16497976, 10201980, 9190913]
27. Phosphorylation at Tyr532 by LYN [HPRD, PhosphoSite, phosphoELM]; BTK [HPRD, PhosphoSite, phosphoELM]
28. Binding partners, no direction known: CD22 [HINT, HPRD, InnateDB; PMID 16408005, 9120258]; CD79A [HPRD, NetPath; PMID 9120258, 19155498]; CD79A+CD79B [SPIKE]; CD79B [HPRD, NetPath; PMID 9120258, 19155498]; CD82 [HPRD, Lit-BM-17; PMID 9804823, 25241761, 7636191]; GRB2 [HPRD, LMPID, NetPath, SPIKE, Wang; PMID 10706702, 15187135]; IFITM1 [NetPath, Wang; PMID 9597125]; PLCG2 [HPRD, NetPath, SPIKE, Wang; PMID 10706702, 15187135]; SOS1 [HPRD, NetPath, SPIKE, Wang; PMID 10706702]

Intercellular roles and location: adhesion, cell adhesion, cell surface, extracellular, intracellular, plasma membrane, plasma membrane transmembrane, receptor, transmembrane, transmembrane predicted
SIGNOR pathways: B-cell activation; EBV infection
NetPath pathways: B cell receptor (BCR)